Modulating autophagic flux via ROS-responsive targeted micelles to restore neuronal proteostasis in Alzheimer's disease
Modulating autophagic flux via ROS-responsive targeted micelles to restore neuronal proteostasis in Alzheimer's disease. Shuting Xu, et al. Bioact Mater. 2022 May;11:300-316. PMC8668445, S1

ROS-responsive targeted micellar system (TT-NM/Rapa) for improving neuronal proteostasis by upregulation of autophagic flux. TT-NM/Rapa can effectively penetrate through BBB and further target neurons in AD lesions mediated by selective GT1b binding of TPL. Upon endocytosis, the designed micelles consisting of ROS-sensitive thioketal moiety exhibit enhanced release of rapamycin to exert autophagy-modulating efficacy. TT-NM/Rapa efficiently regulate the entire autophagy-lysosomal pathway (initiation, elongation, and lysosomal fusion and degradation), thereby accelerating neurotoxic protein clearance and displaying superior neuroprotective effects for AD treatment.

Text mining of the figure suggests these Homo sapiens genes: TRERF1, MAPT, SLC29A1, APP, SUCLA2, MTOR, CTSA, CTSB, CTSC, CTSD, CTSE, CTSF, CTSG, CTSH, CTSK, CTSL, CTSO, CTSS, CTSV, CTSW, CTSZ
